Kinetic measurements of one enzymatic reaction
Escherichia coli: molybdenum cofactor cytidylyltransferase (EC 2.7.7.76), paoD (P77183), mocA (Q46810). Source: Molybdopterin dinucleotide biosynthesis in Escherichia coli: identification of amino acid residues of molybdopterin dinucleotide transferases that determine specificity for binding of guanine or cytosine nucleotides (PMID 21081498).
  forward direction

Reaction: PaoD + MocA-M1 <-> Enzyme-ligand complex (SABIO-RK)